A biochemical reaction

[Equation]
7-Methylxanthine + NADPH + H+ + Oxygen <=> Xanthine + NADP+ + Formaldehyde + H2O

[Compounds]
H2O (C00001, H2O)
NADPH (C00005, C21H30N7O17P3)
NADP+ (C00006, C21H29N7O17P3)
Oxygen (C00007, O2)
Formaldehyde (C00067, CH2O)
H+ (C00080, H)
Xanthine (C00385, C5H4N4O2)
7-Methylxanthine (C16353, C6H6N4O2)

[Substrate-product pairs]
NADPH / NADP+ (RC00001)
Formaldehyde / 7-Methylxanthine (RC01797)
Xanthine / 7-Methylxanthine (RC01827)

[Pathways]
Caffeine metabolism (map00232)
Metabolic pathways (map01100)
Biosynthesis of secondary metabolites (map01110)
Microbial metabolism in diverse environments (map01120)

[Modules]
Caffeine degradation, caffeine => xanthine (M00915)

Name of this reaction: 7-methylxanthine:oxygen oxidoreductase (demethylating)
KEGG reaction R07966

[Enzymes]
7-methylxanthine demethylase (EC 1.14.13.128)

[Orthologs]
7-methylxanthine demethylase (ndmC, K21724)

[Cross-references]
RHEA: 30310
